# COX20
Organism: Homo sapiens
Identifier: Q5RI15
Protein name: Cytochrome c oxidase assembly protein COX20, mitochondrial

Regulation collected from pathway and interaction resources:
1. AR (Androgen receptor) regulates transcription of COX20 [HTRIdb; PMID 20610535]

Intercellular roles and location: intracellular, transmembrane